QSAR-Based Drug Repurposing and RNA-Seq Metabolic Networks Highlight Treatment Opportunities for Hepatocellular Carcinoma Through Pyrimidine Starvation
QSAR-Based Drug Repurposing and RNA-Seq Metabolic Networks Highlight Treatment Opportunities for Hepatocellular Carcinoma Through Pyrimidine Starvation. Nicholas Dale D. Talubo, et al. Cancers (Basel). 2025 Mar;17(5). PMC11898721, F11

Concise de novo pyrimidine synthesis pathway with proposed knockdown locations and annotations for cytosine, uracil, and thymidine triphosphate synthesis

Text mining of the figure suggests these Homo sapiens genes: CMPK1, ENTPD1, CTPS2, CTPS1, DTYMK, CMPK2, DUT, DHODH, ENTPD8, TYMS
